Pathway figure: Apoptosis Triggering, an Important Way for Natural Products From Herbal Medicines to Treat Pancreatic Cancers
Paper: Apoptosis Triggering, an Important Way for Natural Products From Herbal Medicines to Treat Pancreatic Cancers. Meiyan Li, et al. Front Pharmacol. 2021;12:796300. PMC8863938, F3
Text mining of the figure suggests these Homo sapiens genes: EIF2A, ATF4, BCL2, BAX

Caption: Endoplasmic reticulum stress (ERS) mediated apoptotic pathway of pancreatic cancer induced by herbal medicines.
